Pathway figure: Major pathways upregulated by chronic hyperglycemia
Paper: Hyperglycemic Stress and Carbon Stress in Diabetic Glucotoxicity. Xiaoting Luo, et al. Aging Dis. 2016 Jan;7(1):90-110. PMC4723237, Figure 1
Candidate Homo sapiens genes, from OCR of the figure and alias matching: ENG

Caption: Major pathways upregulated by chronic hyperglycemia. These pathways include the polyol pathway, the hexosamine pathway, PKC activation, formation of advanced glycation end products (AGEs), and the enediol formation pathway. These pathways usually remain dormant under euglycemia conditions whereby majority of the body's glucose is combusted through glycolysis and TCA cycle.
